MNXR185054: reaction in the MetaNetX namespace

Reaction: 4-HMA-SibE-Proteins (MNXM1091472) + AMP (MNXM728294) = 3-hydroxy-4-methylanthranilyl-5'-AMP (MNXM162630) + ACP (MNXM740696)
Not balanced or not checked.
Compounds:
- 4-HMA-SibE-Proteins (MNXM1091472; seedM:cpd37139), C22H33N4O10PS*2, charge 0, SMILES [*][NH2+][C@@H](COP(=O)([O-])OCC(C)(C)[C@@H](O)C(=O)NCCC(=O)NCCSC(=O)C1=CC=C(C)C(O)=C1N)C([*])=O
- AMP (MNXM728294; chebi:456215), C10H12N5O7P, charge -2, SMILES NC1=NC=NC2=C1N=CN2[C@@H]1O[C@H](COP(=O)([O-])[O-])[C@@H](O)[C@H]1O
- 3-hydroxy-4-methylanthranilyl-5'-AMP (MNXM162630; chebi:91232), C18H20N6O9P, charge -1, SMILES CC1=C(O)C(N)=C(C(=O)OP(=O)([O-])OC[C@H]2O[C@@H](N3C=NC4=C3N=CN=C4N)[C@H](O)[C@@H]2O)C=C1
- ACP (MNXM740696; seedM:cpd11493)

The same reaction in each source database:
- ModelSEED rxn43271: ACP + 3-hydroxy-4-methylanthranilyl-adenylate = AMP + H+ + 4-HMA-SibE-Proteins
